Transcriptome Analyses of Chicken Primary Macrophages Infected With Attenuated Salmonella Typhimurium Mutants
Transcriptome Analyses of Chicken Primary Macrophages Infected With Attenuated Salmonella Typhimurium Mutants. Bijit K. Bhowmik, et al. Front Microbiol. 2022;13:857378. PMC9111174, F8

Schematic diagram of the response of macrophages to Salmonella infection. As S. Typhimurium comes in contact with macrophages, the pathogen-associated molecular patterns (PAMPs) are recognized by Toll-like receptors (TLRs) which activate the TLR pathway, resulting in the activation of interleukins and inflammatory cytokines. PAMPs from phagocytosed bacterial also activate TLR and Nod-like receptor (NLR) pathways. Bacterial DNA released into the macrophage cytosol is recognized by the cytosolic DNA sensing pathway and results in the activation of interferon. The resulting interleukins get recognized by interleukin receptors and initiate the expression of inflammatory cytokines.

Automatic matches of the figure's words to Homo sapiens gene names (unchecked): NOD1, IL18, TLR1, MYD88, IL6, TLR3, TLR7, IRF3, IGF2BP1, IRF7, IL1B, IL10
Automatic matches of the figure's words to Mus musculus gene names (unchecked): Nod1, Il18, Tlr1, Myd88, Il6, Tlr3, Tlr7, Irf3, Ds, Igf2bp1, Irf7, Il1b, Il10
